a) The molecular clock.Transcription of the core clock genes Bmal1 and Clock (or its related gene Npas2, not shown) results in their heterodimerization in the cytoplasm and ensuing nuclear translocation
Circadian control of the immune system. Christoph Scheiermann, et al. Nat Rev Immunol. ;13(3):190-198. PMC4090048, F1

a) The molecular clock.Transcription of the core clock genes Bmal1 and Clock (or its related gene Npas2, not shown) results in their heterodimerization in the cytoplasm and ensuing nuclear translocation. These helix-loop-helix transcription factors bind to canonical E-Box sequences (CACGTG) of clock-controlled genes (CCGs), driving circadian processes and their own expression. In addition, the expression of negative (PER and CRY) as well as positive (retinoic acid-related orphan receptor (ROR)) regulators of this cycle is induced. The PER/CRY complex represses binding of BMAL1–CLOCK to target genes, whereas ROR binding to ROR responsive elements (ROREs) in the Bmal1 promoter induces expression. After a period of time, the PER/CRY complex is degraded and BMAL1–CLOCK activates another transcription cycle. A second autoregulatory feedback loop is induced by transcription of REV-ERBα and REV-ERBβ (encoded by Nr1d1 and Nr1d2). The REV-ERBα–REV-ERBβ complex represses Bmal1 transcription and competes with ROR for binding of ROREs. While this pathway stabilizes the clock it can also directly drive circadian rhythms. The molecular clock does not only depend on transcriptional/translational feedback but is also regulated by rhythms in post-translational modifications of proteins such as oxidation cycles of peroxiredoxins (PRXox(idized)/PRXred(uced)) as well as NADPH and NADH, the latter of which can modulate the binding of the BMAL1/CLOCK complex to DNA directly.b) Entrainment and synchronization.Circadian rhythms are entrained by external cues, of which light is a major contributor. Light is processed via the retina, leading to synchronization of rhythms in hypothalamic suprachiasmatic nuclei, which comprise the master clock of the organism. From here, humoral and neural output systems modulate clocks in peripheral tissues via the hypothalamic-pituitary-adrenal (HPA) axis, setting a common phase. Release of adrenocorticotropic hormone (ACTH) from the pituitary gland likely cooperates with the sympathetic nervous system (SNS) to regulate rhythmic release of hormones (glucocorticoids, epinephrine and norepinephrine) from the adrenal glands. In addition the SNS directly innervates tissues, and can modulate circadian rhythms locally via cyclical release of norepinephrine from nerve varicosities.
